Events in order:
1. Molecular initiating event: Influenza A Virus (IAV) binds sialic acid glycan receptor [molecular level]
2. Key event: Influenza A virus (IAV) cell entry [cellular level]
3. Key event: Immune mechanisms antagonized by viral proteins [molecular level]
4. Key event: Influenza A Virus production increased [molecular level]
5. Key event: Influenza A Virus (IAV) budding [cellular level]
6. Adverse outcome: Influenza A Virus (IAV) shedding and transmission [individual level]

Causal links:
- Influenza A Virus (IAV) binds sialic acid glycan receptor -> Influenza A virus (IAV) cell entry (adjacent, evidence high)
- Influenza A virus (IAV) cell entry -> Immune mechanisms antagonized by viral proteins (adjacent, evidence high)
- Immune mechanisms antagonized by viral proteins -> Influenza A Virus production increased (adjacent, evidence high)
- Influenza A Virus production increased -> Influenza A Virus (IAV) budding (adjacent, evidence high, quantitative understanding moderate)
- Influenza A Virus (IAV) budding -> Influenza A Virus (IAV) shedding and transmission (adjacent, evidence high, quantitative understanding moderate)

Prototypical stressors: Influenza Virus

Name: Binding of Influenza A Virus (IAV) to Sialic Acid Glycan Receptor leads to viral infection proliferation
Adverse outcome pathway 506, AOP-Wiki. Short name: IAV infection proliferation

Background:
This AOP was developed as a proof of concept for the utility of AOPs to model pathogenesis and provide a testable framework for mitigating factor (MF) and countermeasure evaluation. This AOP outlines early key events (KE) leading to viral propagation and spread.

Development strategy:
This AOP was developed through focused literature searches of peer-reviewed literature and validated in house (data to be published at a later date).

Known modulating factors:
Modulating Factor (MF) | Influence or Outcome | KER(s) involved
| |